3-oxo-1,1-diphenyltetrahydrooxazolo(3,4-a)pyrazine-7-carboxylic acid 4-fluorobenzylamide
Rattus norvegicus, Comparative Toxicogenomics Database, MeSH C529493

Interactions in context:
- 3-oxo-1,1-diphenyltetrahydrooxazolo(3,4-a)pyrazine-7-carboxylic acid 4-fluorobenzylamide inhibits the reaction [NPS protein results in decreased activity of Dizocilpine Maleate] (PMID 21466221)

Effects on cell and tissue processes:
- 3-oxo-1,1-diphenyltetrahydrooxazolo(3,4-a)pyrazine-7-carboxylic acid 4-fluorobenzylamide inhibits the reaction [NPS protein inhibits the reaction [Dizocilpine Maleate results in decreased cell population proliferation]], in Neurons (PMID 21466221)
